# FPR3
Type: protein
Organism: Homo sapiens
Identifier: P25089
Protein name: N-formyl peptide receptor 3

Curated causal relations that act on it:
1. ANXA1 (Annexin A1) up-regulates the activity of FPR3 by binding.
  Evidence (PMID 15187149; Homo sapiens, HEK-293 cell): We show that the mimetic N-terminal annexin 1 peptide Ac1-25 is able to activate and desensitize not only FPR but also FPRL1 and FPRL2.